Source: MiMeDB, the Microbial Metabolites Database

Reactions (main precursor => main product):
L-3-Hydroxykynurenine => L-Alanine; enzyme: Kynureninase; found in 1 microbe; source PathBank
L-Kynurenine => L-Alanine; enzyme: Kynureninase; found in 1 microbe; source PathBank

Reaction type: Cleavage of kynurenine